Pathway: gluconeogenesis
Organism: Acinetobacter baumannii (strain ACICU)

Class: Carbohydrate biosynthesis

Member: Fructose-1,6-bisphosphatase class 1, gene fbp (ACICU_02839), UniProt B2HWU2, EC 3.1.3.11
  beta-D-fructose 1,6-bisphosphate + H2O = beta-D-fructose 6-phosphate + phosphate [RHEA:11064]
  Cofactors: Mg(2+)
  Location: Cytoplasm
  Evidence for the pathway: by sequence model
Member: Phosphoenolpyruvate carboxykinase [GTP], gene pckG (ACICU_02913), UniProt B2HXC1, EC 4.1.1.32
  oxaloacetate + GTP = phosphoenolpyruvate + GDP + CO2 [RHEA:10388]
  Cofactors: Mn(2+)
  Location: Cytoplasm
  Function: Catalyzes the conversion of oxaloacetate (OAA) to phosphoenolpyruvate (PEP), the rate-limiting step in the metabolic pathway that produces glucose from lactate and other precursors derived from the citric acid cycle.
  Evidence for the pathway: by sequence model
Member: Glucose-6-phosphate isomerase, gene pgi (ACICU_00090), UniProt B2I056, EC 5.3.1.9
  alpha-D-glucose 6-phosphate = beta-D-fructose 6-phosphate [RHEA:11816]
  Location: Cytoplasm
  Function: Catalyzes the reversible isomerization of glucose-6-phosphate to fructose-6-phosphate.
  Evidence for the pathway: by sequence model
Member: Triosephosphate isomerase, gene tpiA (ACICU_00346), UniProt B2I2M3, EC 5.3.1.1
  D-glyceraldehyde 3-phosphate = dihydroxyacetone phosphate [RHEA:18585]
  Location: Cytoplasm
  Function: Involved in the gluconeogenesis. Catalyzes stereospecifically the conversion of dihydroxyacetone phosphate (DHAP) to D-glyceraldehyde-3-phosphate (G3P).
  Evidence for the pathway: by sequence model
